Candidate Homo sapiens genes, from OCR of the figure and alias matching: BCR, SYK, CD19, RAC1, PTEN, TSC2, BAD, MDM2, RBL2, MYB

Caption: Kyoto Encyclopedia of Genes and Genomes (KEGG) analyses of abnormally expressed mRNAs in breast cancer (BC) tissues. KEGG analysis was used to analyze the signaling pathways, which were enriched by the differentially expressed mRNAs between para-carcinoma and BC tissues. We have shown the PI3K-Akt signaling pathway. Red represents upregulation, green represents downregulation.
Paper: Integrated analyses of long noncoding RNAs and mRNAs in the progression of breast cancer. Jingyun Guo, et al. J Int Med Res. 2021 Sep;49(9):0300060520973137. PMC8451004, F4
Pathway figure: Integrated analyses of long noncoding RNAs and mRNAs in the progression of breast cancer
